MNXR111624: R08043

Reaction: NADH (MNXM10) + H(+) (MNXM1) + 2-hydroxylamino-4,6-dinitrotoluene (MNXM2475) = 2-amino-4,6-dinitrotoluene (MNXM3456) + NAD(+) (MNXM8) + H2O (WATER)
Mass and charge balanced.
Compounds:
- NADH (MNXM10; chebi:57945), C21H27N7O14P2, charge -2, SMILES NC(=O)C1=CN([C@@H]2O[C@H](COP(=O)([O-])OP(=O)([O-])OC[C@H]3O[C@@H](N4C=NC5=C4N=CN=C5N)[C@H](O)[C@@H]3O)[C@@H](O)[C@H]2O)C=CC1
- H(+) (MNXM1; mnx:PROTON), H, charge 1, SMILES [H+]
- 2-hydroxylamino-4,6-dinitrotoluene (MNXM2475; chebi:19644), C7H7N3O5, charge 0, SMILES CC1=C([N+](=O)[O-])C=C([N+](=O)[O-])C=C1NO
- 2-amino-4,6-dinitrotoluene (MNXM3456; chebi:19452), C7H7N3O4, charge 0, SMILES CC1=C([N+](=O)[O-])C=C([N+](=O)[O-])C=C1N
- NAD(+) (MNXM8; chebi:57540), C21H26N7O14P2, charge -1, SMILES NC(=O)C1=CC=C[N+]([C@@H]2O[C@H](COP(=O)([O-])OP(=O)([O-])OC[C@H]3O[C@@H](N4C=NC5=C4N=CN=C5N)[C@H](O)[C@@H]3O)[C@@H](O)[C@H]2O)=C1
- H2O (WATER; mnx:WATER), H2O, charge 0, SMILES [H]O[H]
EC numbers: 1.7.1.-

The same reaction in each source database:
- KEGG R08043: 2-Hydroxylamino-4,6-dinitrotoluene + NADH + H+ <=> 2-Amino-4,6-dinitrotoluene + NAD+ + H2O
- ModelSEED rxn07833 (R08043): NADH + H+ + 2-Hydroxylamino-4,6-dinitrotoluene = H2O + NAD + 2-Amino-4,6-dinitrotoluene
